UDP-2,6-dideoxy-2-acetamidino-beta-L-galactose (cpd34793) in ModelSEED biochemistry

formula C17H27N4O15P2, charge -1, mass 589.366; SMILES CC(=[NH2+])N[C@@H]1[C@@H](OP(=O)([O-])OP(=O)([O-])OC[C@H]2O[C@@H](n3ccc(=O)[nH]c3=O)[C@H](O)[C@@H]2O)O[C@@H](C)[C@@H](O)[C@H]1O; InChIKey UXKJBHSGCBKJOM-NAGKVERXSA-M

Synonyms: UDP-L-FucNAm

MetaCyc CPD-15670

Consumed in:
- H2O + UDP-2,6-dideoxy-2-acetamidino-beta-L-galactose => NH3 + UDP-N-acetyl-beta-L-fucosamine (rxn48139)
- Undecaprenyl diphospho N-acetyl-glucosamine + UDP-2,6-dideoxy-2-acetamidino-beta-L-galactose <=> UDP + H+ + alpha-L-FucNAm-(1->3)-alpha-D-GlcNAc-PP-undecaprenol (rxn60247)